Organism: Homo sapiens

Complexes listed under this subunit:
- [this subunit] x7 [PDB; PDB:4b0f]
- [this subunit], CFI [KEGG-MEDICUS]

Subunit: C4BPA